Regulator: NVP-BEP800
Type: chemical
Organism: Homo sapiens
Identifier: CID:25210273

Targets:
1. NVP-BEP800 (chemical) down-regulates HSP90AB1 by chemical inhibition. Other